Organism: Streptococcus equi subsp. equi 4047
EC: 6.2.1.54
Specific function: Catalyzes the first step in the D-alanylation of lipoteichoic acid (LTA), the activation of D-alanine and its transfer onto the D-alanyl carrier protein (Dcp) DltC. In an ATP-dependent two-step reaction, forms a high energy D-alanyl-AMP intermediate, followed by transfer of the D-alanyl residue as a thiol ester to the phosphopantheinyl prosthetic group of the Dcp. D-alanylation of LTA plays an important role in modulating the properties of the cell wall in Gram-positive bacteria, influencing the net charge of the cell wall.
Domains: AMP-binding (PF00501), DUF4009 (PF13193)

Pathways:
Cationic antimicrobial peptide (CAMP) resistance (map01503); D-Amino acid metabolism (map00470); lipoteichoic acid biosynthesis; Two-component system (map02020)

Associated metabolites:
Lipoteichoic acid

Gene Ontology:
Biological process: lipoteichoic acid biosynthetic process
Cellular component: cytoplasm
Molecular function: ATP binding; D-alanine [D-alanyl carrier protein] ligase activity

References:
PMID 19325880

Protein: D-alanine--D-alanyl carrier protein ligase (gene DLTA, UniProt C0MBD6, HMDBP13867); also called DCL, D-alanine--poly(phosphoribitol) ligase subunit 1, D-alanine-activating enzyme, DAE